Pathway figure: Diagram of red KEGG of Non-alcoholic fatty liver disease
Paper: Molecular Pathways Linking High-Fat Diet and PM2.5 Exposure to Metabolically Abnormal Obesity: A Systematic Review and Meta-Analysis. Sagrario Lobato, et al. Biomolecules. 2024 Dec;14(12). PMC11674716, F14
Possible Homo sapiens genes, matched automatically to the figure's text: SOCS3, AN, NDUFA13

Caption: Diagram of red KEGG of Non-alcoholic fatty liver disease. White squares: maps of biological pathways. Green boxes: genes or gene products. Circles: molecules. Solid line arrows: direct relationship or molecular interaction. Dashed line arrows: indirect relationship or unknown reaction. Green squares + arrows + circles + arrows = gene expression ratio. Highlighted in red are transcripts that show differential expression in liver tissue after individual and combined exposure to HFD and PM2.5
